A compound

Properties
* Formula: C6H13O9P
* Exact mass: 260.0297
* Mol weight: 260.1358

Reactions
* ATP + this compound <=> ADP + D-Tagatose 1,6-bisphosphate (R12940, EC 2.7.1.234)

This compound is D-Tagatopyranose 1-phosphate.
KEGG compound C22459
Also called: D-Tagatose 1-phosphate
